A KEGG ortholog group

Pathways
- Cell cycle (map04110)
- Pathways in cancer (map05200)
- Transcriptional misregulation in cancer (map05202)
- Small cell lung cancer (map05222)

Functional classification
- KEGG Orthology (KO) > Brite Hierarchies > Protein families: genetic information processing > Transcription factors
- KEGG Orthology (KO) > Brite Hierarchies > Protein families: genetic information processing > Ubiquitin system
- Transcription factors > Eukaryotic type > Zinc finger > Cys2His2 BTB-ZF factors
- Ubiquitin system > Ubiquitin ligases (E3) > Multi subunit type E3 > Cul3 complex > Adoptor and target recognizing subunit (BTB)

This ortholog is zinc finger and BTB domain-containing protein 17.
KEGG ortholog K10500
Symbol: ZBTB17, MIZ1

Genes in model organisms
- Homo sapiens (human): ZBTB17
- Mus musculus (house mouse): Zbtb17
- Rattus norvegicus (rat): Zbtb17
- Danio rerio (zebrafish): zbtb17

References
- Pintard L et al. Cullin-based ubiquitin ligases: Cul3-BTB complexes join the family. EMBO J 23:1681-7 (2004) doi:10.1038/sj.emboj.7600186
- Phan RT et al. BCL6 interacts with the transcription factor Miz-1 to suppress the cyclin-dependent kinase inhibitor p21 and cell cycle arrest in germinal center B cells. Nat Immunol 6:1054-60 (2005) doi:10.1038/ni1245
